Organism: Erwinia pyrifoliae (strain DSM 12162 / Ep1/96)

Member: Thiazole synthase, gene thiG (EpC_pEp360130), UniProt Q8GEI4, EC 2.8.1.10
  [ThiS sulfur-carrier protein]-C-terminal-Gly-aminoethanethioate + 2-iminoacetate + 1-deoxy-D-xylulose 5-phosphate = [ThiS sulfur-carrier protein]-C-terminal Gly-Gly + 2-[(2R,5Z)-2-carboxy-4-methylthiazol-5(2H)-ylidene]ethyl phosphate + 2 H2O + H(+) [RHEA:26297]
  Location: Cytoplasm
  Function: Catalyzes the rearrangement of 1-deoxy-D-xylulose 5-phosphate (DXP) to produce the thiazole phosphate moiety of thiamine. Sulfur is provided by the thiocarboxylate moiety of the carrier protein ThiS. In vitro, sulfur can be provided by H(2)S.
  Evidence for the pathway: by sequence model

Pathway: thiamine diphosphate biosynthesis (cofactor biosynthesis) in Erwinia pyrifoliae (strain DSM 12162 / Ep1/96).
